Relations of Homo sapiens SMIM26 in Comparative Toxicogenomics Database, through Pathway Commons
Gene-to-gene relations here were derived automatically, often by joining two papers through a shared chemical. They need not mean that one gene acts on the other.

SMIM26 has its state changed by AQP7 [PMID 11972053, 32406909]; AQP9 [PMID 11972053, 19341753, 32406909]; AS3MT [PMID 28537708, 32406909]; CTSL [PMID 23968587, 32406909]; GSTO1 [PMID 16930657, 32406909]; PNP [PMID 12928150, 19248796, 32406909]; SLCO1B1 [PMID 16479312, 32406909].
SMIM26 is affected by Lactic Acid [PMID 30851411]; Zinc deficiency [PMID 22171008]; arsenite(3-) [PMID 32406909]; bisphenol A [PMID 30903817]; temozolomide [PMID 31758290]; testosterone [PMID 33359661]; valproic acid [PMID 23179753, 25979313].
SMIM26 is in a complex with G3BP1.